Reaction: GMP (MNXM1101285) + diphosphate (MNXM11) = 5-phospho-alpha-D-ribose 1-diphosphate (MNXM1104453) + guanine (MNXM733114)
Mass and charge balanced.
Compounds:
- GMP (MNXM1101285; chebi:58115), C10H12N5O8P, charge -2, SMILES NC1=NC2=C(N=CN2[C@@H]2O[C@H](COP(=O)([O-])[O-])[C@@H](O)[C@H]2O)C(=O)N1
- diphosphate (MNXM11; chebi:33019), HO7P2, charge -3, SMILES [H]OP(=O)([O-])OP(=O)([O-])[O-]
- 5-phospho-alpha-D-ribose 1-diphosphate (MNXM1104453; chebi:58017), C5H8O14P3, charge -5, SMILES O=P([O-])([O-])OC[C@H]1O[C@H](OP(=O)([O-])OP(=O)([O-])[O-])[C@H](O)[C@@H]1O
- guanine (MNXM733114; chebi:16235), C5H5N5O, charge 0, SMILES NC1=NC2=C(N=CN2)C(=O)N1

The same reaction in each source database:
- BiGG: GMP C10H12N5O8P + Diphosphate = Guanine + H+ + 5-Phospho-alpha-D-ribose 1-diphosphate
- BiGG: GMP C10H12N5O8P + Diphosphate = Guanine + 5-Phospho-alpha-D-ribose 1-diphosphate
- KEGG: GMP + Diphosphate <=> Guanine + 5-Phospho-alpha-D-ribose 1-diphosphate
- MetaCyc: GMP + diphosphate <= guanine + 5-phospho-alpha-D-ribose 1-diphosphate
- Rhea: GMP + diphosphate = guanine + 5-phospho-alpha-D-ribose 1-diphosphate
- SABIO-RK: Diphosphate + GMP = Guanine + 5-Phospho-alpha-D-ribose 1-diphosphate
- ModelSEED: PPi + H+ + GMP = PRPP + Guanine
- ModelSEED: PRPP + Guanine = PPi + H+ + GMP
- VMH: Guanine + 5-Phospho-alpha-D-ribose 1-diphosphate => Diphosphate + GMP

Names: GMP:diphosphate 5-phospho-alpha-D-ribosyltransferase; Guanine phosphoribosyltransferase; GMP:pyrophosphate phosphoribosyltransferase; R01229; diphosphate 5-phospho-alpha-D-ribosyltransferase; guanine phosphoribosyltransferase; guaninephosphoribosyltransferase; hypoxantine-guanine phosphorybosyltransferase; rxn374_m; rxn374_g; rxn374_v; rxn374_r; rxn374_p; xanthine phosphoribosyltransferase; adenine phosphoribosyltransferase; hypoxanthine phosphoribosyltransferase
EC numbers: 2.4.2; 2.4.2.22 (xanthine phosphoribosyltransferase); 2.4.2.7 (adenine phosphoribosyltransferase); 2.4.2.8 (hypoxanthine phosphoribosyltransferase)
Source identifiers: BiGG GPAR, BiGG GUAPRT, KEGG R01229, MetaCyc GUANPRIBOSYLTRAN-RXN, Rhea 25424, SABIO-RK 195, ModelSEED rxn00915, ModelSEED rxn32380, ModelSEED rxn32382, ModelSEED rxn32383, ModelSEED rxn32385, ModelSEED rxn32386, VMH GUAPRT
MetaNetX MNXR145113
